8-O-methylated benzoxazinoid glucoside biosynthesis (MetaCyc pathway; reactions matched in BKMS-react)

-  (EC 2.1.1.M64); 2,4,7-trihydroxy-1,4-benzoxazin-3-one-glucoside 7-O-methyltransferase (EC 2.1.1.241): S-adenosyl-L-methionine + 2-(2,4,7-trihydroxy-8-methoxy-1,4-benzoxazin-3-one)-beta-D-glucopyranose = S-adenosyl-L-homocysteine + 2-(2,4-dihydroxy-7,8-dimethoxy-1,4-benzoxazin-3-one)-beta-D-glucopyranose
   note: natural substrates
   ids: MetaCyc RXN-20781; BRENDA BS454484
-  (EC 2.1.1.M65): S-adenosyl-L-methionine + DIM2BOA-beta-D-glucoside = S-adenosyl-L-homocysteine + HDM2BOA-glucoside + H+
   note: natural substrates
   ids: MetaCyc RXN-20782
-  (EC 1.14.11.M27): DIMBOA-beta-D-glucoside + 2-oxoglutarate + dioxygen = TRIMBOA-beta-D-glucoside + succinate + CO2
   note: natural substrates
   ids: MetaCyc RXN-20783
Gene names in square brackets are Swiss-Prot proteins with that EC number.